Compound: Metaraminol
KEGG compound C07146

Properties:
  Formula: C9H13NO2
  Exact mass: 167.0946
  Mol weight: 167.20

Comment:
  Same as: D08192

Cross-references:
  CAS: 54-49-9
  PubChem: 9355
  ChEBI: 6794
  J-GLOBAL: J4.155F
